Organism: Homo sapiens
Source: DEPOD

Protein substrates and sites (1):
- ARSA (arylsulfatase A): (in vitro); PMID 8706666

Phosphatase: ACP5 (acid phosphatase 5, tartrate resistant)
